# KIRREL3
Organism: Homo sapiens
Protein name: Kin of IRRE-like protein 3

Receptors in cell-cell communication lists:
- CD33 (Myeloid cell surface antigen CD33): listed by NicheNet v2